Pathway figure: Mechanism of lymphatic metastasis and its inhibition
Paper: Molecular Regulation of Lymphangiogenesis in Development and Tumor Microenvironment. Taotao Li, et al. Cancer Microenviron. 2012 Dec;5(3):249-260. PMC3460053, F2

Caption: Mechanism of lymphatic metastasis and its inhibition. a. Tumor cells invade into the surrounding tissues and co-opt pre-existing lymphatic vessels. Two important events are required for lymphatic metastasis, which are lymphatic vessel sprouting and dilation of collecting vessel diameter. These events facilitates tumor invasion and spread via lymphatic vessels. Shown in panel a is a representative lymph node with metastatic tumor cells overexpressing luciferase, performed using the in vivo bioluminescence imaging system (Caliper Xenogen). b. Inhibition of lymphatic metastasis can be achieved by employing reagents such as soluble receptors against VEGFR-3 and TIE-2 signaling pathways. In the case of VEGFR-3 blockade, tumor lymphangiogenesis, including lymphatic vessel sprouting and vessel dilation, is inhibited. This results in the efficient suppression of tumor cell entry into lymphatic vessels. Interestingly, suppression of TIE-2-mediated pathway could also efficiently block lymphatic metastasis, but do not have appreciable effects on tumor-associated lymphangiogenesis. The mechanism of TIE-2-mediated signaling in tumor metastasis is still to be investigated. Tu, tumor; Ne, necrosis
